Curated chemical-gene interactions, Comparative Toxicogenomics Database
Organism: Anas platyrhynchos

Effects on cell and tissue processes:
- [8-((4-chlorophenyl)thio)cyclic-3',5'-AMP results in increased positive regulation of ion transmembrane transporter activity] which results in increased uptake of the compound, in Erythrocytes (PMID 2147426)
- Bumetanide inhibits the reaction [[Norepinephrine results in increased positive regulation of ion transmembrane transporter activity] which results in increased uptake of the compound], in Erythrocytes (PMID 2147426)
- Bumetanide inhibits the reaction [[Okadaic Acid results in increased positive regulation of ion transmembrane transporter activity] which results in increased uptake of the compound], in Erythrocytes (PMID 2147426)
- [Bumetanide results in decreased positive regulation of ion transmembrane transporter activity] which results in increased uptake of the compound, in Erythrocytes (PMID 2147426)
- N-(2-aminoethyl)-5-isoquinolinesulfonamide inhibits the reaction [[8-((4-chlorophenyl)thio)cyclic-3',5'-AMP results in increased positive regulation of ion transmembrane transporter activity] which results in increased uptake of the compound], in Erythrocytes (PMID 2147426)
- N-(2-aminoethyl)-5-isoquinolinesulfonamide inhibits the reaction [[Okadaic Acid results in increased positive regulation of ion transmembrane transporter activity] which results in increased uptake of the compound], in Erythrocytes (PMID 2147426)
- [Norepinephrine results in increased positive regulation of ion transmembrane transporter activity] which results in increased uptake of the compound, in Erythrocytes (PMID 2147426)
- Okadaic Acid inhibits the reaction [Propranolol inhibits the reaction [[Norepinephrine results in increased positive regulation of ion transmembrane transporter activity] which results in increased uptake of the compound]], in Erythrocytes (PMID 2147426)
- Okadaic Acid promotes the reaction [[Norepinephrine results in increased positive regulation of ion transmembrane transporter activity] which results in increased uptake of the compound], in Erythrocytes (PMID 2147426)
- [Okadaic Acid results in increased positive regulation of ion transmembrane transporter activity] which results in increased uptake of the compound, in Erythrocytes (PMID 2147426)
- Propranolol inhibits the reaction [[Norepinephrine results in increased positive regulation of ion transmembrane transporter activity] which results in increased uptake of the compound], in Erythrocytes (PMID 2147426)
- [Sodium Fluoride results in increased positive regulation of ion transmembrane transporter activity] which results in increased uptake of the compound, in Erythrocytes (PMID 2147426)
- staurosporine aglycone inhibits the reaction [[8-((4-chlorophenyl)thio)cyclic-3',5'-AMP results in increased positive regulation of ion transmembrane transporter activity] which results in increased uptake of the compound], in Erythrocytes (PMID 2147426)
- staurosporine aglycone inhibits the reaction [[Okadaic Acid results in increased positive regulation of ion transmembrane transporter activity] which results in increased uptake of the compound], in Erythrocytes (PMID 2147426)
- staurosporine aglycone inhibits the reaction [[Sodium Fluoride results in increased positive regulation of ion transmembrane transporter activity] which results in increased uptake of the compound], in Erythrocytes (PMID 2147426)

Compound: Rubidium (MeSH D012413)
